MCM2 (SGD:S000000119)
GO-CAM causal activity model. Organism: Saccharomyces cerevisiae S288C.

Annotated activities:
- MCM2 has DNA replication origin binding [PMID 16824194]
- MCM2 has chromatin binding [PMID 10783164]
- MCM2 acts in pre-replicative complex assembly involved in nuclear cell cycle DNA replication [PMID 16824194]
- MCM2 acts in double-strand break repair via break-induced replication [PMID 20516198]
- MCM2 acts in DNA strand elongation involved in DNA replication [PMID 10834843]
- MCM2 acts in DNA damage response [PMID 22564307]
- MCM2 acts in mitotic DNA replication initiation [PMID 8224843]
- MCM2 has zinc ion binding [PMID 30358795]
Other statements:
- MCM2 (contributes to single-stranded DNA binding) [PMID 17895243]
- MCM2 (contributes to single-stranded DNA helicase activity) [PMID 18657510]
- MCM2 (located in cytoplasm) [PMID 8224843]
- MCM2 (located in nucleus) [PMID 22842922]
- MCM2 (part of CMG complex) [PMID 26524492]
- MCM2 (part of DNA replication preinitiation complex) [PMID 9554851]
- MCM2 (part of MCM complex) [PMID 12480933]
- MCM2 (part of nuclear pre-replicative complex) [PMID 9335335]